dmrt3a (ZFIN:ZDB-GENE-021220-3)
Organism: Danio rerio
Type: Gene Ontology causal activity model

Annotated activities:
- dmrt3a has sequence-specific DNA binding [direct assay: PMID 18282142]